Compound: Anatoxin a
KEGG compound C10841
Also called: Ethanone, 1-(9-azabicyclo(4.2.1)non-2-en-2-yl)-, (1R)-

Properties
* Formula: C10H15NO
* Exact mass: 165.1154
* Mol weight: 165.23

Classification
* Phytochemical compounds > Alkaloids > Alkaloids derived from ornithine > Tropane alkaloids
* Natural toxins > Cyanotoxins > Alkaloids > Anatoxins

Cross-references
* CAS: 64285-06-9
* PubChem: 13024
* KNApSAcK: C00002273
* NIKKAJI: J18.582E
